Pathway: CTP biosynthesis via de novo pathway
Organism: Azotobacter vinelandii (strain DJ / ATCC BAA-1303)

Class: Pyrimidine metabolism

Sub-pathway: CTP from UDP
Step 2 of 2: CTP synthase, gene pyrG (Avin_38810), UniProt C1DSS8, EC 6.3.4.2
  UTP + L-glutamine + ATP + H2O = CTP + L-glutamate + ADP + phosphate + 2 H(+) [RHEA:26426]
  L-glutamine + H2O = L-glutamate + NH4(+) [RHEA:15889]
  UTP + NH4(+) + ATP = CTP + ADP + phosphate + 2 H(+) [RHEA:16597]
  Regulation: Allosterically activated by GTP, when glutamine is the substrate; GTP has no effect on the reaction when ammonia is the substrate. The allosteric effector GTP functions by stabilizing the protein conformation that binds the tetrahedral intermediate(s) formed during glutamine hydrolysis. Inhibited by the product CTP, via allosteric rather than competitive inhibition.
  Evidence for the pathway: by sequence model
